# Mexiletine
KEGG compound C07220

[Properties]
- Formula: C11H17NO
- Exact mass: 179.1310
- Mol weight: 179.26

[Comment]
- Same as: D08215

[Cross-references]
- CAS: 31828-71-4
- PubChem: 9429
- NIKKAJI: J19.958C
